MetaCyc pathway: 4-methylphenyl adenosylcobamide biosynthesis from adenosylcobinamide-GDP

3 reactions in ModelSEED biochemistry, ordered through shared intermediates.

1. rxn44689 | unnamed reaction | Nicotinate ribonucleotide + p-Cresol => H+ + Niacin + 4-methylphenyl 5-phospho-alpha-D-ribofuranoside
2. rxn45708 | unnamed reaction | Adenosylcobinamide-GDP + 4-methylphenyl 5-phospho-alpha-D-ribofuranoside <=> H+ + GMP + 4-methylphenyl adenosylcobamide 5'-phosphate
3. rxn42500 | unnamed reaction | H2O + 4-methylphenyl adenosylcobamide 5'-phosphate <=> Phosphate + 4-methylphenyl adenosylcobamide

Classes: Adenosylcobamide Biosynthesis; Cobamide de novo Biosynthesis; Cobamide Biosynthesis; Vitamin Biosynthesis; Cofactor, Prosthetic Group, Electron Carrier, and Vitamin Biosynthesis